Ortholog: protein BEX3
KEGG ortholog K12465
Symbol: BEX3, NADE, NGFRAP1

Pathways:
Neurotrophin signaling pathway (map04722)

Genes in model organisms:
Homo sapiens (human): BEX3
Mus musculus (house mouse): Bex3
Rattus norvegicus (rat): Bex3

Cross-references:
GO: 0005163

References:
Mukai J et al. NADE, a p75NTR-associated cell death executor, is involved in signal transduction mediated by the common neurotrophin receptor p75NTR. J Biol Chem 275:17566-70 (2000) PMID:10764727
